17beta-hydroxy-5alpha-androstan-3-one + reduced [NADPH--hemoprotein reductase] + O2 = 17beta,19-dihydroxy-3-oxo-5alpha-androstanone + oxidized [NADPH--hemoprotein reductase] + H2O + H(+)
Rhea reaction RHEA:53200

Left side:
- 17beta-hydroxy-5alpha-androstan-3-one [17β-hydroxy-5α-androstan-3-one]: CHEBI:16330; formula C19H30O2, charge 0; SMILES C[C@]12CCC(=O)C[C@@H]1CC[C@@H]1[C@@H]2CC[C@]2(C)[C@@H](O)CC[C@@H]12
- reduced [NADPH--hemoprotein reductase]: GENERIC:11964; reactive part FMNH2 (CHEBI:57618)
- O2 [dioxygen]: CHEBI:15379; formula O2, charge 0; SMILES O=O
Right side:
- 17beta,19-dihydroxy-3-oxo-5alpha-androstanone [19-hydroxy-5α-dihydrotestosterone]: CHEBI:137031; formula C19H30O3, charge 0; SMILES C[C@]12CC[C@H]3[C@@H](CC[C@H]4CC(=O)CC[C@@]43CO)[C@@H]1CC[C@@H]2O
- oxidized [NADPH--hemoprotein reductase]: GENERIC:11965; reactive part FMN (CHEBI:58210)
- H2O [water]: CHEBI:15377; formula H2O, charge 0; SMILES O
- H(+) [hydron]: CHEBI:15378; formula H, charge 1; SMILES [H+]
Reaction SMILES (left to right): [H][C@@]12CC[C@]3([H])[C@]([H])(CC[C@]4(C)[C@@H](O)CC[C@@]34[H])[C@@]1(C)CCC(=O)C2.CC1=C(C)C=C2C(=C1)NC1=C(NC(=O)NC1=O)N2C[C@H](O)[C@H](O)[C@H](O)COP(=O)([O-])[O-].O=O>>[H][C@@]12CC[C@]3([H])[C@]([H])(CC[C@]4(C)[C@@H](O)CC[C@@]34[H])[C@@]1(CO)CCC(=O)C2.CC1=C(C)C=C2C(=C1)/N=C1/C(=O)[N-]C(=O)N=C1N2C[C@H](O)[C@H](O)[C@H](O)COP(=O)([O-])[O-].[H]O[H].[H+]
Status: approved, chemically balanced.

Enzymes curated in Swiss-Prot (8 proteins, 7 organisms):
- Homo sapiens (Human): CYP3A4, Cytochrome P450 3A4 (P08684; physiological direction left-to-right; experimental; PMID:22773874); CYP19A1, Aromatase (P11511; physiological direction left-to-right; experimental; PMID:22773874)
- Bos taurus (Bovine): CYP19A1, Aromatase (P46194; physiological direction left-to-right; by similarity)
- Canis lupus familiaris (Dog) (Canis familiaris): CYP19A1, Aromatase (Q5QQX7; physiological direction left-to-right; by similarity)
- Capra hircus (Goat): CYP19A1, Aromatase (Q6YI21; physiological direction left-to-right; by similarity)
- Equus caballus (Horse): CYP19A1, Aromatase (O46512; physiological direction left-to-right; by similarity)
- Leucopleurus acutus (Atlantic white-sided dolphin) (Lagenorhynchus acutus): CYP19A1, Aromatase (Q69FB6; physiological direction left-to-right; by similarity)
- Mus musculus (Mouse): Cyp19a1, Aromatase (P28649; physiological direction left-to-right; by similarity)

Literature: PMID:22773874
